lacidipine
Canis lupus familiaris, Comparative Toxicogenomics Database, MeSH C060285

Effects on cell and tissue processes:
- lacidipine results in decreased regulation of blood pressure, in Blood Vessels (PMID 1691398)
